SH-6 compound
Homo sapiens, Comparative Toxicogenomics Database, MeSH C516024

SH-6 compound results in decreased expression of protein:
- BCL2, BCL2L1, RELA, XIAP (PMID 17289836)
- CCND1 (PMID 17513607)

SH-6 compound results in increased activity of protein:
- CASP3, CASP9 (PMID 14990993)

SH-6 compound results in increased expression of protein:
- CDKN1A, CDKN1B (PMID 17513607)

SH-6 compound results in decreased phosphorylation of protein:
- AKT1 (PMID 17041888)

Interactions in context:
- [SH-6 compound results in decreased phosphorylation of AKT1 protein] which results in decreased expression of and results in decreased activity of RELA protein (PMID 17289836)
- SH-6 compound promotes the reaction [Resveratrol results in increased activity of CASP3 protein] (PMID 19827268)

Effects on cell and tissue processes:
- [SH-6 compound results in decreased activity of AKT1 protein] which results in increased apoptotic process, in Chondrocytes, Cell Line, Tumor (PMID 15576458)
- SH-6 compound results in increased apoptotic process, in Mammary Glands, Human, Epithelial Cells, Cell Line (PMID 14990993)
- SH-6 compound results in decreased cell population proliferation, in Keratinocytes, Cell Line, Tumor (PMID 17513607)
- SH-6 compound inhibits the reaction [notoginsenoside R1 results in increased positive regulation of endothelial cell proliferation], in Human Umbilical Vein Endothelial Cells, Cells, Cultured (PMID 25533511)
